OR7A10 (Homo sapiens): relations recorded in Comparative Toxicogenomics Database
Pathway Commons computed the links between genes from records about chemicals. Many just mean that two genes share a chemical or a treatment in the cited papers.

OR7A10 is affected by Arsenic [PMID 25304211]; CGP 52608 [PMID 28238834]; crocidolite asbestos [PMID 17331233]; propanal [PMID 26079696].
OR7A10 is in a complex with RORA.